Ortholog: apoptosis-enhancing nuclease
KEGG ortholog K18340
Symbol: AEN, ISG20L1
EC: 3.1.-.-

Genes in model organisms
Homo sapiens (human): AEN
Rattus norvegicus (rat): Aen
